EMC3 (SGD:S000001690)
GO-CAM causal activity model. Organism: Saccharomyces cerevisiae S288C.

Annotated activities:
- EMC3 acts in protein folding in endoplasmic reticulum [PMID 19325107]
Other statements:
- EMC3 (part of EMC complex) [PMID 19325107]